RHEA:37919: oleate 10S-lipoxygenase

Enzyme classification: EC 1.13.11.77, oleate 10S-lipoxygenase
Equation: (9Z,12Z)-octadecadienoate + O2 = (8E,10S,12Z)-10-hydroperoxyoctadeca-8,12-dienoate
Participants:
- (9Z,12Z)-octadecadienoate [linoleate]: CHEBI:30245; formula C18H31O2, charge -1; SMILES CCCCC/C=C\C/C=C\CCCCCCCC(=O)[O-]
- O2 [dioxygen]: CHEBI:15379; formula O2, charge 0; SMILES O=O
- (8E,10S,12Z)-10-hydroperoxyoctadeca-8,12-dienoate: CHEBI:75346; formula C18H31O4, charge -1; SMILES CCCCC/C=C\C[C@@H](/C=C/CCCCCCC(=O)[O-])OO
Reaction SMILES (left to right): CCCCC/C=C\C/C=C\CCCCCCCC(=O)[O-].O=O>>CCCCC/C=C\C[C@@H](/C=C/CCCCCCC(=O)[O-])OO
Status: approved, chemically balanced.
Cross-references: MetaCyc RXN-14925; KEGG R10577

Enzymes curated in Swiss-Prot (1 proteins, 1 organisms):
- Pseudomonas aeruginosa: lox, Linoleate 9/13-lipoxygenase (Q8RNT4; experimental; PMID:15028873, PMID:15803390)

Literature: PMID:15028873
